N-Formimino-L-aspartate (cpd02154) in ModelSEED biochemistry

formula C5H7N2O4, charge -1, mass 159.0; SMILES [NH2+]=CN[C@@H](CC(=O)[O-])C(=O)[O-]; InChIKey XTPIFIMCFHNJOH-VKHMYHEASA-M

Synonyms: (2S)-2-[(iminiumylmethyl)amino]butanedioate; N-Formimidoyl-L-aspartate; N-formimidoyl-L-aspartate

KEGG C03409; MetaCyc CPD-1126; ChEBI 58748

Formed in:
- H2O + Imidazolone acetate => N-Formimino-L-aspartate (rxn02942, EC 3.5.2.-)
Consumed in:
- H2O + N-Formimino-L-aspartate => NH3 + N-Formyl-L-aspartate (rxn02282, EC 3.5.3.5)